Automatic matches of the figure's words to Homo sapiens gene names (unchecked): CD38, NAMPT, AOX1, NNMT

Caption: “Nicotinamide drain”—mediated NAD+ decrease. Overactivation of NAD+-consuming reactions causes extreme elevation of NAM in the cell, exceeding the capacity of the salvage pathway to recycle it into NAD+. The surplus of NAM is methylated by NNMT into MNAM to facilitate its excretion and prevent inhibition of NAD+-consuming reactions, thereby preserving cellular NAD+ flux. Part of generated MNAM is further metabolized by AOX1 to 2-PY, which, in addition to being excreted, inhibits PARPs, thereby limiting liberation of NAM for recycling into NAD+ and, over time, leading to depletion of cellular NAD+ level.
Paper: Nicotinamide N-Methyltransferase in Acquisition of Stem Cell Properties and Therapy Resistance in Cancer. Renata Novak Kujundžić, et al. Int J Mol Sci. 2021 Jun;22(11):5681. PMC8197977, F3
Pathway figure: Nicotinamide N-Methyltransferase in Acquisition of Stem Cell Properties and Therapy Resistance in Cancer
